Possible Homo sapiens genes, matched automatically to the figure's text: MAPK12, MAPK3, MAPK9, MID2, CRTC2, MAPK13, MAPK14, MAPK1, MAPK8, MAPK10, MAPK11

Caption: Schematic model for the integration of TORC2 into the Pkc1-Mpk1 MAP kinase (MAPK) cascade in S. cerevisiae. Details are described in the text. Briefly, heat shock stress is sensed by the stress sensor proteins Wsc1 and Mid2 on the cytoplasmic membrane, and the heat shock signal is transmitted to Rom2 (guanine-nucleotide exchange factor for Rho1), which in turn activates Rho1. GTP-bound Rho1 interacts with Pkc1, and Pkc1 activates the Mpk1 MAP kinase cascade (the so-called cell wall integrity [CWI] pathway). TORC2 phosphorylates Pkc1 at Thr1125 in the turn motif and at Ser1143 in the hydrophobic motif. The phosphorylation of these amino acid residues is necessary for transmitting the MG signal downstream to the Mpk1 MAP kinase cascade. The phosphorylation level of Ser1143 in Pkc1 increases following treatment with MG.
Paper: Methylglyoxal Activates the Target of Rapamycin Complex 2-Protein Kinase C Signaling Pathway in Saccharomyces cerevisiae. Wataru Nomura, et al. Mol Cell Biol. 2015 Apr;35(7):1269-1280. PMC4355542, FIG 8
Pathway figure: Schematic model for the integration of TORC2 into the Pkc1-Mpk1 MAP kinase (MAPK) cascade in S
